SynGO synapse annotation of GAPDH
GO-CAM causal activity model. Organism: Bos taurus.
Rationale: Results section: "Synaptic Vesicles Are Capable of Accumulating Glu via Activation of Endogenous GAPDH/3-PGK" - Literal: "Synaptic vesicles were incubated for various periods with [3H]Glu in the presence or absence of 2 mM GAP, NAD, and Pi and 0.1 mM ADP. Vesicular Glu uptake was dependent on the presence of the GAPDH/3-PGK substrate mixture throughout the incubation period(s) tested and was approximately linear up to 6 min under these conditions (Fig. 3A). When any one of the components was omitted from the incubation mixture, vesicular Glu uptake was not supported (Fig. 3B).". Experimental description: Methods: - Literal: "Preparation of Subcellular Fractions-Synaptic vesicles were pre- pared from bovine cerebrum through the discontinuous sucrose gradi- ent procedure as described previously"
Gene products: GAPDH

Annotated activities:
1. activity of GAPDH [cell fractionation, immunodetection assay, pharmacological assay, qualitative western immunoblotting, transport assay: PMID 12488440]
   part of: regulation of neurotransmitter loading into synaptic vesicle (occurs in cerebral hemisphere) [PMID 12488440]